Organism: Chironomus tentans OX=7153
Source: iPTMnet
Note: the organism is that of the substrates

Substrates (phosphorylation sites) (1):
- Q23794: S23 (UniProt); S4 (UniProt); PMID 9341202

Enzyme: MAPK
